DCK (deoxycytidine kinase)
Signalling relations curated in SPIKE. Organism: Homo sapiens.

Upstream: CREB1 activates (+) DCK by transcription regulation. CREB1 TF target genes [Sherman 2010, PMID 20864035]
Upstream: ATM regulates (effect not stated) DCK by phosphorylation [Matsuoka 2007, PMID 17525332] [Olsen 2010, PMID 20068231]
Upstream: PRKDC regulates (effect not stated) DCK by phosphorylation [Olsen 2010, PMID 20068231]
Upstream: ATR regulates (effect not stated) DCK by phosphorylation [Olsen 2010, PMID 20068231]
Interacts with: MED19 (IP) [PMID 16169070]; GOLM1 (IP) [PMID 16169070]; DDX19B (IP) [PMID 16169070]